Reaction: NADH (MNXM10) + all-cis-8,11,14,17-icosatetraenoic acid (MNXM8573) = levopimaradienal (MNXM734867) + NAD(+) (MNXM8) + H2O (WATER)
Not balanced or not checked.
Compounds:
- NADH (MNXM10; chebi:57945), C21H27N7O14P2, charge -2, SMILES NC(=O)C1=CN([C@@H]2O[C@H](COP(=O)([O-])OP(=O)([O-])OC[C@H]3O[C@@H](N4C=NC5=C4N=CN=C5N)[C@H](O)[C@@H]3O)[C@@H](O)[C@H]2O)C=CC1
- all-cis-8,11,14,17-icosatetraenoic acid (MNXM8573; chebi:71488), C20H32O2, charge 0, SMILES CC/C=C\C/C=C\C/C=C\C/C=C\CCCCCCC(=O)O
- levopimaradienal (MNXM734867; metacycM:CPD-8707), C20H30O, charge 0, SMILES CC(C)C1=CC[C@H]2C(=C1)CCC1[C@]2(C)CCC[C@@]1(C)C=O
- NAD(+) (MNXM8; chebi:57540), C21H26N7O14P2, charge -1, SMILES NC(=O)C1=CC=C[N+]([C@@H]2O[C@H](COP(=O)([O-])OP(=O)([O-])OC[C@H]3O[C@@H](N4C=NC5=C4N=CN=C5N)[C@H](O)[C@@H]3O)[C@@H](O)[C@H]2O)=C1
- H2O (WATER; mnx:WATER), H2O, charge 0, SMILES [H]O[H]

The same reaction in each source database:
- ModelSEED: H2O + NAD + levopimaradienal = NADH + eicosatetraenoate

Names: aldehyde dehydrogenase [NAD(P)+]; ALDEHYDE-DEHYDROGENASE-NADORNOP+-RXN.c.metaexp.CPD-8121_CPD-8707_NAD_NADH; ALDH; aldehyde:NAD(P)+ oxidoreductase; aldehyde dehydrogenase [NAD(P)(+)]
EC numbers: 1.2.1.5 (aldehyde dehydrogenase [NAD(P)(+)])
Source identifiers: ModelSEED rxn36579
MetaNetX MNXR181890
